Organism: Homo sapiens

Complexes listed under this subunit:
1. [this subunit] x2, NPPC [PDB; PDB:1jdp]

Subunit: NPR3